# Pyrimidine/purine nucleoside phosphorylase (gene PPNP, UniProt Q5PFU0, HMDBP13344); also called Adenosine phosphorylase, Cytidine phosphorylase, Guanosine phosphorylase, Inosine phosphorylase, Thymidine phosphorylase, Uridine phosphorylase, Xanthosine phosphorylase

Organism: Salmonella enterica subsp. enterica serovar Paratyphi A str. ATCC 9150
EC: 2.4.2.1, 2.4.2.2
Specific function: Catalyzes the phosphorolysis of diverse nucleosides, yielding D-ribose 1-phosphate and the respective free bases. Can use uridine, adenosine, guanosine, cytidine, thymidine, inosine and xanthosine as substrates. Also catalyzes the reverse reactions.
Domains: Ppnp (PF06865)

## Pathways
Biosynthesis of secondary metabolites (map01110); Purine metabolism (map00230); Pyrimidine metabolism (map00240)

## Associated metabolites
D-Ribose 1-phosphate

## Gene Ontology
Molecular function: purine-nucleoside phosphorylase activity; pyrimidine-nucleoside phosphorylase activity; thymidine phosphorylase activity; uridine phosphorylase activity; guanosine phosphorylase activity

## References
PMID 15531882